Lipid droplets and lipid mediators in viral infection and immunity
Lipid droplets and lipid mediators in viral infection and immunity. Ebony A Monson, et al. FEMS Microbiol Rev. 2021 Jul;45(4):fuaa066. PMC8371277, F2

Lipid droplets are sites for lipid mediator synthesis. Polyunsaturated fatty acids (PUFAs; mainly from TGs) such as arachidonic acid can be sequestered into LDs where they can undergo synthesis within the COX/LOX pathway. This synthesis yields bioactive lipid mediators such as prostaglandins, leukotrienes and lipoxins. Sphingosine-1-phosphate (S1P) has been demonstrated to interact with LDs through the promotion of ceramide synthesis and storage as well as platelet-activating factor (PAF), which has been demonstrated to promote LPS- and sepsis-induced LD formation.

Automatic matches of the figure's words to Homo sapiens gene names (unchecked): TG, LTB, LOX
